KCNC1-KCNH1 complex
Homo sapiens, CORUM

Functions: voltage-gated potassium channel activity; voltage-gated potassium channel complex; potassium ion transmembrane transport
Cell line: HEK293 cells
Purification: coimmunoprecipitation
Reference: PMID 12060745

Subunits (2):
- KCNC1 (potassium voltage-gated channel subfamily C member 1): Voltage-gated potassium channel KCNC1
- KCNH1 (potassium voltage-gated channel subfamily H member 1): Voltage-gated delayed rectifier potassium channel KCNH1
